Fibrosarcoma cell lines
Organism: Homo sapiens
Source: UniProt tissue, tissue

Members (3):
- IFNAR2, SSX1, SSX2